Organism: Homo sapiens

Regulation collected from pathway and interaction resources:
1. [this gene product] ([this gene product]) activates [this gene product] [BioGRID, HINT, HPRD, HPRD-phos, InnateDB, Kinexus, PhosphoSite, SIGNOR, SPIKE, dbPTM, iPTMnet, phosphoELM; PMID 15313175, 16858402, 18571408, 19431188, 28508083, 10608806, 12556884, 14519663, 15790808, 16906133, 30089259, 31320732, 34556870, 35076389, 37756394, 15159397, 16293623, 17486112, 18691976, 15302935, 15510216, 14695167, 15048089, 15073169, 15226436, 15234984, 15314656, 15471901, 15539948, 15846060, 15897892, 15964794, 16141325, 16205633, 16452482, 16705183, 16818713, 17015476, 17124492, 17172433, 17431132, 17594478, 17609267, 17634426, 17638905, 17923702, 18619531, 18632984, 18829552, 18971944, 18987440, 19071136, 19092802, 19151707, 19336000, 20053681, 20064462, 20126263, 20188555, 20347419, 20395202, 20424263, 20978201, 21149446, 21637298, 21653549, 21757780, 21874023, 22854598, 22863316, 23146902, 23365634, 23435430, 23708966, 23897887, 24059746, 24267891, 24534091, 24876101, 24953651, 25299772, 25308476, 25355892, 25512557, 25535335, 25601159, 25605334, 25775545, 25823024, 26237645, 26275218, 26344566, 26572825, 26586426, 26683224, 26799419, 27029031, 27568553, 28802045, 28916473, 31980741, 32075772, 32203529, 32521270, 33512436, 33671073, 33857133, 33909997, 34545188, 34676045, 34718349, 34855882, 17525332, 19369195]
2. TP53 (Cellular tumor antigen p53) activates [this gene product] [BioGRID, Cui2007, HINT, HPRD, InnateDB, SPIKE, Wang; PMID 12645530, 14744854, 16221684, 20123963, 23525106, 23907539, 24469230, 27559048, 28654064, 10608806, 10713094, 10744722, 11459832, 15064416, 15159397, 15632067, 15713674, 15790808, 17409407, 19965871, 20010693, 21383020, 23890999, 25086746, 30089259, 37756394, 9843217, 10673501, 11551930, 11709713, 11875057, 16858402, 17157788, 9765199, 10864201, 16713569]
3. MSH2 (DNA mismatch repair protein Msh2) activates [this gene product] [ACSN; PMID 12556884, 12947387, 15703371, 16332722, 16612326, 16697054, 16858402, 17303408, 18157157, 18406444, 19151707, 19473888, 19595721, 19596235, 19596236, 19847258, 20478261]
4. MSH6 (DNA mismatch repair protein Msh6) activates [this gene product] [ACSN; PMID 12556884, 12947387, 15703371, 16332722, 16612326, 16697054, 16858402, 17303408, 18157157, 18406444, 19151707, 19473888, 19595721, 19596235, 19596236, 19847258, 20478261]
5. NBN (Nibrin) activates [this gene product] [BioGRID, HINT, HPRD, InnateDB, LMPID, Macrophage, SIGNOR, SPIKE, Wang; PMID 17507690, 25088203, 10608806, 10839544, 10839545, 11252893, 15758953, 25895060, 35076389, 15964794, 15908798, 16622404, 18854157, 17429352]
6. MLH1 (DNA mismatch repair protein Mlh1) activates [this gene product] [ACSN, SPIKE; PMID 12556884, 15703371, 16332722, 16612326, 16697054, 16858402, 17303408, 18157157, 18406444, 19151707, 19847258, 20478261, 10783165]
7. CHEK2 (Serine/threonine-protein kinase Chk2) acts on [this gene product] [HINT, HPRD, InnateDB, REACH; PMID 10713094, 10744722, 10973490, 15064416, 15790808, 20010693, 11901158, 12024051, 12242661, 12493754, 16794575, 23666059]
8. PPP5C (Serine/threonine-protein phosphatase 5) activates (majority of sources) or inhibits [this gene product] [ACSN, SPIKE, Wang; PMID 12556884, 14871926, 15459660, 16260606, 16332722, 16858402, 17303408, 19151707, 17376776, 18772547]
9. CDK5 (Cyclin-dependent kinase 5) activates [this gene product] [ACSN, PhosphoSite, REACH, SIGNOR, SPIKE, Sparser, iPTMnet; PMID 12556884, 16332722, 16858402, 17303408, 19151707, 21922195, 23589330, 21600237, 27470939]
10. ATR (Serine/threonine-protein kinase ATR) activates [this gene product] [BioGRID, Cui2007, Kinexus, PhosphoSite, REACH, SIGNOR, SPIKE, Sparser, Wang, iPTMnet; PMID 17124492, 15510216, 19071136, 22753029, 23054561, 24505404, 26097887, 17478428]
11. H2AX (Histone H2AX) acts on [this gene product] [HINT, HPRD, REACH, SPIKE, Wang; PMID 11571274, 11893489, 22184063, 22451927, 9488723, 12956959, 21147465, 16858402]
12. TP53BP1 (TP53-binding protein 1) activates [this gene product] [BioGRID, HINT, HPRD, SIGNOR, SPIKE; PMID 11042216, 18996087, 12447390, 12697768, 20010693, 22621922, 17690115]
13. BRCA1 (Breast cancer type 1 susceptibility protein) activates [this gene product] [HINT, HPRD, InnateDB, SIGNOR, Wang; PMID 10550055, 10608806, 10866324, 11016625, 11114888, 11278964]
14. MDC1 (Mediator of DNA damage checkpoint protein 1) activates [this gene product] [HINT, HPRD, IntAct, REACH, SPIKE, Wang; PMID 12607005, 18006705, 20711462, 16427009, 17145710]
15. MRE11 (Double-strand break repair protein MRE11) activates [this gene product] [HPRD, InnateDB, Macrophage, SIGNOR; PMID 10608806, 15908798, 16622404, 18854157, 21763684]
16. RAD50 (DNA repair protein RAD50) activates [this gene product] [Macrophage, SIGNOR; PMID 15908798, 16622404, 17570479, 18854157, 21763684]
17. CREB1 (Cyclic AMP-responsive element-binding protein 1) activates [this gene product] [HINT, HPRD, SPIKE; PMID 15073328, 17209043, 16293623, 20730097]
18. PPM1D (Protein phosphatase 1D) inhibits [this gene product] [DEPOD, Kinexus, REACH, SIGNOR, SPIKE, Wang; PMID 16949371, 15510216, 18265945, 19360021]
19. PRKDC (DNA-dependent protein kinase catalytic subunit) inhibits [this gene product] [HPRD, NetworKIN, REACH, RLIMS-P, SIGNOR; PMID 10464290, 17570479, 22977173, 32832608]
20. E2F1 (Transcription factor E2F1) activates [this gene product] [ACSN, HPRD, SPIKE; PMID 12527885, 11459832, 18319725]
21. MRE11+NBN+RAD50 complex activates [this gene product] [SPIKE; PMID 18066086, 18285803, 19279141]
22. PARP1 (Poly [ADP-ribose] polymerase 1) activates [this gene product] [BioGRID, SPIKE; PMID 17428792, 17459151, 18025084]
23. PAXIP1 (PAX-interacting protein 1) activates [this gene product] [SPIKE; PMID 15456759, 17690115, 19414588]
24. PPP1CC (Serine/threonine-protein phosphatase PP1-gamma catalytic subunit) acts on [this gene product] [DEPOD, Lit-BM-17, SPIKE; PMID 20188555, 17274640, 17145710]
25. ATF1 (Cyclic AMP-dependent transcription factor ATF-1) activates [this gene product] [REACH, SPIKE; PMID 28259977, 12527906]
26. AURKB (Aurora kinase B) activates [this gene product] [PhosphoSite, RLIMS-P, SIGNOR, Sparser, iPTMnet; PMID 22099307, 27493659]
27. E2F3 (Transcription factor E2F3) activates [this gene product] [ACSN, SPIKE; PMID 12527885, 18319725]
28. E2F4 (Transcription factor E2F4) inhibits [this gene product] [ACSN, SPIKE; PMID 16135806, 18319725]
29. EEF1E1 (Eukaryotic translation elongation factor 1 epsilon-1) activates [this gene product] [HPRD, SPIKE; PMID 15680327, 18066086]
30. FOXO3 (Forkhead box protein O3) activates [this gene product] [REACH, SPIKE; PMID 22493319, 18344987]
31. KAT5 (Histone acetyltransferase KAT5) activates [this gene product] [HPRD, SIGNOR, SPIKE, Wang; PMID 16141325, 30944854]
32. KAT8 (Histone acetyltransferase KAT8) activates [this gene product] [Lit-BM-17, SPIKE; PMID 15923642, 20479123]
33. PER1 (Period circadian protein homolog 1) activates [this gene product] [SPIKE; PMID 16678109, 17644383]
34. RAD17 (Cell cycle checkpoint protein RAD17) activates [this gene product] [HPRD, InnateDB, SIGNOR, Wang; PMID 10608806, 11418864]
35. RAD9A (Cell cycle checkpoint control protein RAD9A) activates [this gene product] [HINT, HPRD, Wang; PMID 11278446, 12709442]
36. TERF2 (Telomeric repeat-binding factor 2) inhibits [this gene product] [DIP, SIGNOR, Wang; PMID 15314656, 18680434]
37. ACD+POT1+TERF1+TERF2+TERF2IP+TINF2 complex inhibits [this gene product] [SIGNOR; PMID 18680434]
38. ACTA1+ACTL6A+ALKBH3+BRD2+BRD8+DMAP1+EP400+EPC1+ING3+KAT5+MORF4L1+MRGBP+RUVBL1+RUVBL2+TRRAP+VPS72+YEATS4 complex activates [this gene product] [SPIKE; PMID 17923702]
39. ACTL6A (Actin-like protein 6A) activates [this gene product] [SPIKE; PMID 16141325]
40. AVEN (Cell death regulator Aven) activates [this gene product] [SIGNOR, SPIKE; PMID 18571408]
41. BCL2 (Apoptosis regulator Bcl-2) activates [this gene product] [REACH, Wang; PMID 16636671]
42. CSNK1A1 (Casein kinase I isoform alpha) inhibits [this gene product] [SIGNOR; PMID 37075701]
43. DCLRE1B (5' exonuclease Apollo) activates [this gene product] [SPIKE; PMID 19411856]
44. EGFR (Epidermal growth factor receptor) activates [this gene product] [PhosphoSite, REACH, RLIMS-P, SIGNOR, iPTMnet; PMID 25601159]
45. HINFP (Histone H4 transcription factor) activates [this gene product] [SPIKE; PMID 17974976]
46. HMGA1 (High mobility group protein HMG-I/HMG-Y) activates [this gene product] [SPIKE; PMID 21339738]
47. HMGA2 (High mobility group protein HMGI-C) activates [this gene product] [SPIKE; PMID 21339738]
48. HMGN1 (Non-histone chromosomal protein HMG-14) activates [this gene product] [SPIKE; PMID 19079244]
49. IRS1 (Insulin receptor substrate 1) activates [this gene product] [SPIKE; PMID 18762365]
50. MCPH1 (Microcephalin) activates [this gene product] [SPIKE; PMID 16217032]
51. PPM1G (Protein phosphatase 1G) inhibits [this gene product] [SIGNOR; PMID 22361354]
52. PPP2CA (Serine/threonine-protein phosphatase 2A catalytic subunit alpha isoform) inhibits [this gene product] [DEPOD, Kinexus, SIGNOR, SPIKE; PMID 15510216]
53. PPP2CA+PPP2R5A+PTPA complex inhibits [this gene product] [SPIKE; PMID 15510216]
54. PPP2CB (Serine/threonine-protein phosphatase 2A catalytic subunit beta isoform) inhibits [this gene product] [DEPOD, SIGNOR; PMID 15510216]
55. SIRT7 (NAD-dependent protein deacetylase sirtuin-7) inhibits [this gene product] [SIGNOR; PMID 30944854]
56. TELO2 (Telomere length regulation protein TEL2 homolog) activates [this gene product] [InnateDB, IntAct, SPIKE; PMID 18160036]
57. TIMELESS (Protein timeless homolog) activates [this gene product] [SPIKE; PMID 19996108]
58. UFL1 (E3 UFM1-protein ligase 1) activates [this gene product] [SIGNOR; PMID 30886146]
59. XPC (DNA repair protein complementing XP-C cells) activates [this gene product] [SPIKE; PMID 16849332]
60. Signalling regulators without a cited paper, each activates [this gene product]: CASP8 [KEGG]; CCNG1, CDC6, CDKN2A, EGF, HUS1, IGF1, RAD1, TEP1, THOC1, TNF, TP63, TYR [Wang]; RPS6KA2 [Cui2007, Wang]
61. Signalling regulators without a cited paper, each inhibits [this gene product]: UBE2N [Wang]
62. E2F1 (Transcription factor E2F1) induces transcription of [this gene product] [ExTRI, GEREDB, NTNU.Curated, Pavlidis2021, SIGNOR, TFactS, TRRUST, DoRothEA confidence A; PMID 12527885, 22832221, 23993922]
63. E2F3 (Transcription factor E2F3) induces transcription of [this gene product] [ExTRI, GEREDB, Pavlidis2021; PMID 12527885, 18469863]
64. FOXO3 (Forkhead box protein O3) induces transcription of [this gene product] [ExTRI, GEREDB, NTNU.Curated; PMID 18344987, 18424439]
65. SP1 (Transcription factor Sp1) induces transcription of [this gene product] [ExTRI, FANTOM4, TRRUST, DoRothEA confidence A; PMID 11466608, 15837784]
66. AR (Androgen receptor) regulates transcription of [this gene product] [DoRothEA-reviews, HOCOMOCO, DoRothEA confidence A; PMID 17721441]
67. BRCA1 (Breast cancer type 1 susceptibility protein) induces transcription of [this gene product] [SIGNOR, TRRUST; PMID 22832221]
68. BTF3 (Transcription factor BTF3) induces transcription of [this gene product] [TRRUST; PMID 17312387]
69. DMAP1 (DNA methyltransferase 1-associated protein 1) induces transcription of [this gene product] [TRRUST; PMID 23318425]
70. FOXP3 (Forkhead box protein P3) regulates transcription of [this gene product] [HTRIdb; PMID 20554955]
71. MEF2D (Myocyte-specific enhancer factor 2D) induces transcription of [this gene product] [ExTRI, HOCOMOCO, TRRUST, DoRothEA confidence C; PMID 24672010]
72. RBBP8 (DNA endonuclease RBBP8) induces transcription of [this gene product] [SIGNOR; PMID 22832221]
73. RBPJ (Recombining binding protein suppressor of hairless) induces transcription of [this gene product] [TFactS; PMID 15979417]
74. TWIST1 (Twist-related protein 1) induces transcription of [this gene product] [SIGNOR, TRRUST, DoRothEA confidence D; PMID 19051271]
75. TWIST2 (Twist-related protein 2) induces transcription of [this gene product] [SIGNOR, TRRUST, DoRothEA confidence D; PMID 19051271]
76. hsa-miR-18a-5p targets the mRNA of [this gene product] [miRTarBase, ncRDeathDB; PMID 21980462, 23437304, 23818585, 23857602, 23229340]
77. hsa-miR-181a-5p targets the mRNA of [this gene product] [miRTarBase, ncRDeathDB; PMID 21274007, 23656790, 24531888, 26113450]
78. hsa-miR-421 targets the mRNA of [this gene product] [miRTarBase; PMID 20080624, 23199656, 23818585]
79. hsa-miR-18a* targets the mRNA of [this gene product] [ncRDeathDB; PMID 23229340, 23437304]
80. hsa-miR-203a-3p targets the mRNA of [this gene product] [miRTarBase; PMID 24145123, 27542403]
81. hsa-miR-100 targets the mRNA of [this gene product] [miRTarBase; PMID 20869334]
82. hsa-miR-101* targets the mRNA of [this gene product] [miRecords; PMID 20617180]
83. hsa-miR-101-3p targets the mRNA of [this gene product] [miRTarBase, miRecords; PMID 20617180]
84. hsa-miR-106a targets the mRNA of [this gene product] [miRTarBase; PMID 23857602]
85. hsa-miR-181a-2-3p targets the mRNA of [this gene product] [ncRDeathDB; PMID 24531888]
86. hsa-miR-181b-5p targets the mRNA of [this gene product] [miRTarBase; PMID 23656790]
87. hsa-miR-213;hsa-miR-181a* targets the mRNA of [this gene product] [ncRDeathDB; PMID 24531888]
88. hsa-miR-214 targets the mRNA of [this gene product] [miRTarBase; PMID 32664737]
89. hsa-miR-223-3p targets the mRNA of [this gene product] [miRTarBase; PMID 24606854]
90. hsa-miR-374a-5p targets the mRNA of [this gene product] [miRTarBase; PMID 21274007]
91. hsa-miR-4796-5p targets the mRNA of [this gene product] [miRTarBase; PMID 37460775]
92. 5278396 inhibits [this gene product] [SIGNOR; PMID 28341201]
93. Small molecules without a cited paper, each acts on [this gene product]: 10288191, 11707110, 132971, 135565082, 15951529, 23725625, 24821094, 24958200, 3081361, 31703, 3385, 36314, 36462, 49846579, 5394, 5865, 60838, 60953, 6442177, 65628, 657237, 9931954 [CancerDrugsDB]
94. Dephosphorylation at Ser367 by PPM1D [SIGNOR; PMID 18265945]
95. Phosphorylation at Ser367 by [this gene product] [HPRD, KEA, PhosphoSite, SIGNOR, phosphoELM; PMID 16858402, 21149446]
96. Phosphorylation at Tyr370 by EGFR [PhosphoSite, REACH, RLIMS-P, SIGNOR; PMID 25601159]
97. Phosphorylation at Ser440 by [this gene product] [HPRD, KEA, PhosphoSite, SIGNOR; PMID 10608806]
98. Phosphorylation at Ser794 by CDK5 [PhosphoSite, REACH, SIGNOR, Sparser; PMID 19151707, 21600237, 27470939]
99. Phosphorylation at Ser1270 by CSNK1A1 [SIGNOR; PMID 37075701]
100. Phosphorylation at Ser1403 by AURKB [PhosphoSite, RLIMS-P, SIGNOR, Sparser; PMID 22099307, 27493659]
101. Phosphorylation at Thr1885 by [this gene product] [PhosphoSite]
102. Phosphorylation at Ser1893 by [this gene product] [HPRD, KEA, PhosphoSite, RLIMS-P, SIGNOR; PMID 16858402, 19047460, 21149446]
103. Dephosphorylation at Ser1981 by PPM1D [DEPOD, SIGNOR; PMID 16949371, 18265945]; PPP2CB [DEPOD, SIGNOR; PMID 15510216]; PPP2CA [DEPOD, SIGNOR; PMID 15510216]; PPP1CC [DEPOD; PMID 20188555]
104. Phosphorylation at Ser1981 by [this gene product] [HPRD, KEA, PhosphoSite, REACH, RLIMS-P, SIGNOR, phosphoELM; PMID 12556884, 15159397, 16293623, 16858402, 16906133, 17486112, 18691976, 15302935, 15510216, 14695167, 14871926, 15489221, 15498871, 16426903, 16478990, 16945145, 17124492, 17200553, 17594478, 17998902, 18265945, 18431490, 18504301, 18515798, 19047460, 19401701, 19431188, 19583974, 19605351, 19798429, 20026654, 20499237, 20617180, 20660628, 20976220, 21078189, 21149446, 21669554, 22170748, 22653913, 22837425, 23383325, 23449221, 23532176, 23552604, 23707302, 23776597, 23807571, 23945353, 24280901, 24568192, 24763056, 24933654, 25077176, 25101238, 25101980, 25247188, 25520329, 25544750, 25967673, 26097887, 26161259, 26240375, 26275218, 26280532, 27009267, 27029031, 27089984, 27097373, 27143955, 27308313, 27524627, 27599846, 27602502, 27613518, 28182994, 28202068, 28477132, 32029507]; ATR [KEA, PhosphoSite, REACH, SIGNOR, Sparser; PMID 15510216, 17124492, 19071136, 22753029, 23054561, 24505404, 26097887]; PPM1D [KEA, REACH, SIGNOR; PMID 15510216, 16949371]; PPP2CB [SIGNOR; PMID 15510216]; PPP2CA [KEA, SIGNOR; PMID 15510216]
105. Phosphorylation at Ser1987 by [this gene product] [HPRD, KEA, RLIMS-P; PMID 16906133, 19047460, 19079244, 25733712]; PRKDC [REACH, SIGNOR; PMID 32832608]
106. Phosphorylation at Ser2996 by [this gene product] [HPRD, PhosphoSite, RLIMS-P, SIGNOR; PMID 21149446]
107. Acetylation at Lys3016 by KAT5 [SIGNOR; PMID 30944854]
108. Deacetylation at Lys3016 by SIRT7 [SIGNOR; PMID 30944854]
109. Binding partners, no direction known: ACTL6A+ACTL6B+ARID1A+ARID1B+ARID2+PBRM1+SMARCA2+SMARCA4+SMARCB1+SMARCC1+SMARCC2+SMARCD1+SMARCD2+SMARCD3+SMARCE1 [SPIKE; PMID 19805520]; FOXO6 [KEGG]; NOTCH1 [DIP, IntAct; PMID 25895060]; PPP1CA [Lit-BM-17, SPIKE; PMID 17274640, 17145710]; TELO2+TTI1 [SPIKE; PMID 20810650]; TTI1 [HINT, IntAct, SPIKE; PMID 20810650, 34838521, 20427287]

Intercellular roles and location: intracellular, receptor
SIGNOR pathways: Cell cycle: G1/S phase transition; Cell cycle: G2/M phase transition; Colorectal Carcinoma; GPCR_CRC
SignaLink pathways: Receptor tyrosine kinase

Target: ATM
Identifier: Q13315
Protein name: Serine-protein kinase ATM